Relations of Homo sapiens TRPV4 in Comparative Toxicogenomics Database, through Pathway Commons
Gene-to-gene relations here were derived automatically, often by joining two papers through a shared chemical. They need not mean that one gene acts on the other.

TRPV4 catalyses a step that precedes the step catalysed by HIF1A [PMID 19666518, 22349312]; PTH [PMID 15891005, 18355916]; SLC9A7 [PMID 11279194, 19666518]; VDR [PMID 15883634, 16048257, 18355916].
TRPV4 changes the state of ALG2 [PMID 18355916, 18997320]; ALOX5 [PMID 7577949, 18355916]; ALPP [PMID 16815919, 18355916]; ANXA5 [PMID 11578147, 16076491, 18355916]; AOC1 [PMID 12072962, 18355916]; BID [PMID 18355916, 19284563]; CALM1 [PMID 1309948, 2457808, 2844759, 5961668, 6122609, 6218823 and 67 more]; CAPN1 [PMID 18355916, 31398423]; CASR [PMID 18355916]; CDK5R1 [PMID 18242949, 18355916]; CP [PMID 17242517, 18355916, 19666518]; F8 [PMID 11513607, 18355916]; GABBR1 [PMID 15627515, 18355916]; GABBR2 [PMID 15627515, 18355916]; GAST [PMID 9277405, 18355916]; IL1B [PMID 18355916, 19666518, 21320518, 24158569]; IL2 [PMID 18355916, 21320518]; ITGB1BP2 [PMID 18355916, 23184943]; ITIH1 [PMID 16768462, 18355916]; ITIH2 [PMID 16768462, 18355916]; MARCO [PMID 18355916, 18836211]; MGP [PMID 18355916, 18369157]; MMP1 [PMID 21245013]; MMP2 [PMID 18355916, 22314268]; MMP9 [PMID 18355916, 22314268].
TRPV4 changes the state of OCLN [PMID 11054866, 18355916]; PCDH19 [PMID 18355916, 18469813]; PRL [PMID 6197504, 18355916]; PRLR [PMID 6197504, 18355916]; PTK2 [PMID 10640419, 11054866, 18355916, 29803841]; RYR1 [PMID 15381065, 15628869, 18355916]; S100A13 [PMID 16766622, 18355916]; S100A2 [PMID 17239974, 18355916]; S100A8 [PMID 17050004, 18355916]; S100A9 [PMID 17050004, 18355916]; SOD1 [PMID 18355916]; SUGT1 [PMID 18355916, 23184943]; TJP1 [PMID 11054866, 18355916]; TNFAIP6 [PMID 16768462, 18355916]; TNNC1 [PMID 1309948, 2457808, 2844759, 5961668, 6218823, 8107964 and 52 more]; UMOD [PMID 18355916, 35263610]; WNT5A [PMID 18355916, 24658506].
TRPV4 controls expression of MMP1 [PMID 21245013].
TRPV4 controls production of sodium atom [PMID 19666518].
TRPV4 has its expression controlled by INS [PMID 28628672]; TGFB1 [PMID 30165855].
TRPV4 is affected by 17beta-estradiol [PMID 30165855]; 2,3,7,8-tetrachlorodibenzodioxine [PMID 20106945, 21570461, 21632981, 22298810, 26290441, 26377647]; 3-isobutyl-1-methyl-7H-xanthine [PMID 28628672]; 3-methylcholanthrene [PMID 20348232]; 4,4'-sulfonyldiphenol [PMID 28628672]; all-trans-retinoic acid [PMID 33167477]; arachidonic acid [PMID 20956320, 22187434]; benzo[a]pyrene [PMID 27901495]; bisphenol A [PMID 31601247]; cannabidiol [PMID 33629929]; cyclosporin A [PMID 27989131]; dexamethasone [PMID 28628672]; fulvestrant [PMID 31601247]; icosanoid [PMID 19666518]; indometacin [PMID 28628672]; leflunomide [PMID 28988120]; paracetamol [PMID 22230336, 33387578]; silicon dioxide [PMID 25895662]; sodium arsenite [PMID 24570342].
TRPV4 is in a complex with AHR; PLCB3.